Type: synthetic organic, approved drug

Targets:
1. mechanistic target of rapamycin kinase [MTOR] (inhibitor, inhibition; pIC50 7.3; human; PMID 24170767)
2. phosphatidylinositol-4,5-bisphosphate 3-kinase catalytic subunit alpha [PIK3CA] (inhibitor, inhibition; pIC50 9.3; human; PMID 24170767)
3. phosphatidylinositol-4,5-bisphosphate 3-kinase catalytic subunit beta [PIK3CB] (inhibitor, inhibition; pIC50 8.4; human; PMID 24170767)
4. phosphatidylinositol-4,5-bisphosphate 3-kinase catalytic subunit delta [PIK3CD] (inhibitor, inhibition; pIC50 9.1; human; PMID 24170767)
5. phosphatidylinositol-4,5-bisphosphate 3-kinase catalytic subunit gamma [PIK3CG] (inhibitor, inhibition; pIC50 8.2; human; PMID 24170767)

Ligand: copanlisib